DHDDS (Homo sapiens): relations recorded in HumanCyc
Pathway Commons derived these pairs by rule from the database's reactions. Any PMIDs belong to those reactions, and may not test the pair.

DHDDS catalyses a step that follows the step catalysed by FDPS [PMID 7295734, 28167250]; GGPS1 [PMID 16698791, 28167250]; MVD [PMID 7374371, 8626466, 12591616, 14652022, 18823933, 21295282 and 3 more].